Histidine
Daphnia magna, Comparative Toxicogenomics Database, MeSH D006639

Effects on cell and tissue processes:
- [[ammonium 2,3,3,3-tetrafluoro-2-(heptafluoropropoxy)-propanoate co-treated with perfluorooctane sulfonic acid co-treated with perfluorooctanoic acid] results in decreased histidine biosynthetic process] which results in decreased abundance of Histidine, in Embryo, Nonmammalian (PMID 35661729)
- [perfluorooctane sulfonic acid results in decreased histidine biosynthetic process] which results in decreased abundance of Histidine, in Embryo, Nonmammalian (PMID 35661729)
